Co(I)-[corrinoid Fe-S protein] (cpd42093) in ModelSEED biochemistry

Formed in:
- tetrahydrosarcinapterin + methyl-Co(III)-[corrinoid Fe-S protein] <=> H+ + 5-Methyl-H4SPT + Co(I)-[corrinoid Fe-S protein] (rxn52037)
- Tetrahydrofolate + methyl-Co(III)-[corrinoid Fe-S protein] <=> H+ + 5-Methyltetrahydrofolate + Co(I)-[corrinoid Fe-S protein] (rxn52038)
Consumed in:
- Acetyl-CoA + H+ + Co(I)-[corrinoid Fe-S protein] <=> CoA + CO + methyl-Co(III)-[corrinoid Fe-S protein] (rxn52041)